Chorismate biosynthesis in Agrobacterium fabrum (strain C58 / ATCC 33970) (Agrobacterium tumefaciens (strain C58))

Class: Metabolic intermediate biosynthesis

Sub-pathway: chorismate from D-erythrose 4-phosphate and phosphoenolpyruvate
Step 2 of 7: 3-dehydroquinate synthase, gene aroB (Atu3625), UniProt Q8U9V0, EC 4.2.3.4
  7-phospho-2-dehydro-3-deoxy-D-arabino-heptonate = 3-dehydroquinate + phosphate [RHEA:21968]
  Cofactors: NAD(+), Co(2+), Zn(2+)
  Location: Cytoplasm
  Evidence for the pathway: by sequence model
Step 3 of 7: 3-dehydroquinate dehydratase 1, gene aroQ1 (Atu1332), UniProt Q8UFR5, EC 4.2.1.10
  3-dehydroquinate = 3-dehydroshikimate + H2O [RHEA:21096]
Step 3 of 7: 3-dehydroquinate dehydratase 2, gene aroQ2 (Atu4531), UniProt Q8U7B8, EC 4.2.1.10
  3-dehydroquinate = 3-dehydroshikimate + H2O [RHEA:21096]
  Function: Catalyzes a trans-dehydration via an enolate intermediate.
Step 4 of 7: Shikimate dehydrogenase (NADP(+)), gene aroE (Atu0003), UniProt Q8UJC5, EC 1.1.1.25
  shikimate + NADP(+) = 3-dehydroshikimate + NADPH + H(+) [RHEA:17737]
  Evidence for the pathway: by sequence model
Step 7 of 7: Chorismate synthase, gene aroC (Atu0754), UniProt Q7D0R6, EC 4.2.3.5
  5-O-(1-carboxyvinyl)-3-phosphoshikimate = chorismate + phosphate [RHEA:21020]
  Cofactors: FMNH2
  Function: Catalyzes the anti-1,4-elimination of the C-3 phosphate and the C-6 proR hydrogen from 5-enolpyruvylshikimate-3-phosphate (EPSP) to yield chorismate, which is the branch point compound that serves as the starting substrate for the three terminal pathways of aromatic amino acid biosynthesis. This reaction introduces a second double bond into the aromatic ring system.
  Evidence for the pathway: by sequence model
